EC 1.4.3.5: pyridoxal 5'-phosphate synthase (BRENDA) (part 2 of 4)
Reaction: pyridoxamine 5'-phosphate + H2O + O2 = pyridoxal 5'-phosphate + NH3 + H2O2
kcat in Escherichia coli: 0.76 s-1 for pyridoxine 5'-phosphate (recombinant enzyme) [Zhao 1995]; 1.72 s-1 for pyridoxamine 5'-phosphate (recombinant enzyme) [Zhao 1995]; 28 s-1 for pyridoxamine 5'-phosphate (recombinant enzyme after cleavage from fusion protein) [Notheis 1995]; 33 s-1 for pyridoxal 5'-phosphate (recombinant enzyme after cleavage from fusion protein) [Notheis 1995]; 0.2 s-1 for pyridoxine 5'-phosphate (recombinant enzyme, in phosphate and HEPES buffer at pH 7.6) [Di Salvo 1998]; 0.3 s-1 for pyridoxine 5'-phosphate (recombinant enzyme, in Tris buffer at pH 7.6) [Di Salvo 1998]; 0.008 s-1 for pyridoxine 5'-phosphate (R197M mutant enzyme) [Di Salvo 2002]; 0.03 s-1 for pyridoxine 5'-phosphate (H199N mutant enzyme) [Di Salvo 2002]; 0.03 s-1 for pyridoxine 5'-phosphate (R197M mutant enzyme) [Di Salvo 2002]; 0.06 s-1 for pyridoxine 5'-phosphate (D49A mutant enzyme) [Di Salvo 2002]; 0.13 s-1 for pyridoxine 5'-phosphate [Di Salvo 2002]; 0.14 s-1 for pyridoxine 5'-phosphate (H199A mutant enzyme) [Di Salvo 2002]; 0.14 s-1 for pyridoxine 5'-phosphate (R14M mutant enzyme) [Di Salvo 2002]; 0.16 s-1 for pyridoxine 5'-phosphate (R14E mutant enzyme) [Di Salvo 2002]; 0.6 s-1 for pyridoxine 5'-phosphate (Y17F mutant enzyme) [Di Salvo 2002]; turnover numbers of mutant enzymes H199A, H199N, R197E, R197M, Y17F, R14E, R14M [di Salvo 2003]; 0.13 s-1 for pyridoxine 5'-phosphate (pH 8.5, 37°C) [di Salvo 2003]; 0.0002 s-1 for pyridoxine 5'-phosphate (mutant enzyme K72P, at pH 8.0 and 37°C) [Gu 2017]; 0.0004 s-1 for pyridoxine 5'-phosphate (mutant enzyme K72A, at pH 8.0 and 37°C) [Gu 2017]; 0.0015 s-1 for pyridoxine 5'-phosphate (mutant enzyme K72Q, at pH 8.0 and 37°C) [Gu 2017]; 0.022 s-1 for pyridoxine 5'-phosphate (wild type enzyme, at pH 8.0 and 37°C) [Gu 2017]; 0.024 s-1 for pyridoxine 5'-phosphate (mutant enzyme K72R, at pH 8.0 and 37°C) [Gu 2017]; 0.28 s-1 for pyridoxine 5'-phosphate (37°C, pH 7.6) [Barile 2019]; 0.05 s-1 for pyridoxine 5'-phosphate (pH 7.6, 37°C, mutant enzyme N84W/K145A/F177A) [Barile 2021]; 0.05 s-1 for pyridoxine 5'-phosphate (pH 7.6, 37°C, mutant enzyme R215L) [Barile 2021]; 0.05 s-1 for pyridoxine 5'-phosphate (pH 7.6, 37°C, mutant enzyme R23L/R215L) [Barile 2021]; 0.07 s-1 for pyridoxine 5'-phosphate (pH 7.6, 37°C, mutant enzyme N84A/K145A/F177A) [Barile 2021]; 0.09 s-1 for pyridoxine 5'-phosphate (pH 7.6, 37°C, mutant enzyme R23L) [Barile 2021]; 0.09 s-1 for pyridoxine 5'-phosphate (pH 7.6, 37°C, mutant enzyme R23L/R24L/R215L) [Barile 2021]
kcat in Escherichia coli: 0.17 s-1 for pyridoxine 5'-phosphate (pH 7.6, 37°C, mutant enzyme K145A/F177A) [Barile 2021]; 0.19 s-1 for pyridoxine 5'-phosphate (pH 7.6, 37°C, mutant enzyme R23L-R24L) [Barile 2021]; 0.25 s-1 for pyridoxine 5'-phosphate (pH 7.6, 37°C, wild-type enzyme) [Barile 2021]
Specific activity in Escherichia coli: 0.000067 µmol/min/mg (activity in crude extracts, strain B) [Pflug 1983]; 1.37 µmol/min/mg (recombinant enzyme) [Zhao 1995]; 0.293 µmol/min/mg (recombinant enzyme) [Di Salvo 1998]
Function in Escherichia coli: metabolism (the enzyme catalyzes the last step is pyridoxine 5'-phosphate oxidation to pyridoxal 5'-phosphate. The enzyme plays a pivotal role in controlling intracellular homeostasis and bioavailability of pyridoxal 5'-phosphate) [Barile 2019]; metabolism (the enzyme is responsible for the last step of pyridoxal 5'-phosphate biosynthesis and is also involved in the pyridoxal 5'-phosphate salvage pathway) [Barile 2021]
Variants in Escherichia coli: D49A (decrease in affinity for pyridoxine 5'-phosphate) [Di Salvo 2002]; H199A (decrease in affinity for pyridoxine 5'-phosphate) [Di Salvo 2002]; H199N (little decrease in pyridoxine 5'-phosphate turnover) [Di Salvo 2002]; R14E (decrease in affinity for pyridoxine 5'-phosphate) [Di Salvo 2002]; R14M (decrease in affinity for pyridoxine 5'-phosphate) [Di Salvo 2002]; R197E (strong decrease in affinity for pyridoxine 5'-phosphate) [Di Salvo 2002]; R197M (catalyzes removal of the proS hydrogen atom from (4'R)-3H-pyridoxamine 5'-phosphate, decrease in affinity for pyridoxine 5'-phosphate) [Di Salvo 2002]; Y17F (decrease in affinity for pyridoxine 5'-phosphate) [Di Salvo 2002]; K159Q (the mutation has no effect on the catalytic activity) [Gu 2017]; K159R (the mutation has no effect on the catalytic activity) [Gu 2017]; K72A (the mutant shows a sharp decrease of the catalytic activity compared to the wild type enzyme) [Gu 2017]; K72P (the mutant shows a sharp decrease of the catalytic activity compared to the wild type enzyme) [Gu 2017]; K72Q (the mutant shows a sharp decrease of the catalytic activity compared to the wild type enzyme) [Gu 2017]; K72R (the mutant shows a slight decrease of the catalytic activity compared to the wild type enzyme) [Gu 2017]; K145A/F177A (the Tm-value is about 1°C higher than the Tm-value of the wild-type enzyme) [Barile 2021]; N84A/K145A/F177A (the Tm-value is about 3.3°C lower than the Tm-value of the wild-type enzyme) [Barile 2021]; N84W/K145A/F177A (the Tm-value is about 3.4°C lower than the Tm-value of the wild-type enzyme) [Barile 2021]; R215L (the Tm-value is 1°C lower than the Tm-value of the wild-type enzyme) [Barile 2021]; R23L (the Tm-value is identical to the Tm-value of the wild-type enzyme) [Barile 2021]; R23L/R215L (loosening of the allosteric coupling) [Barile 2021]; R23L/R24L (loosening of the allosteric coupling) [Barile 2021]; R23L/R24L/R21L (complete loss of allosteric properties. The Tm-value is about 2°C lower than the Tm-value of the wild-type enzyme) [Barile 2021]
Subunits in Escherichia coli: dimer (2 * 28000, SDS-PAGE) [Zhao 1995, Di Salvo 1998]; monomer (1 * 25500, recombinant enzyme after cleavage from fusion protein, gel filtration) [Notheis 1995]; homodimer [di Salvo 2011, Gu 2017, Barile 2019, Barile 2021]
Molecular weight in Escherichia coli: 28000 Da (2 * 28000, SDS-PAGE) [Zhao 1995, Di Salvo 1998]; 51000 Da (gel filtration) [Zhao 1995]; 25500 Da (recombinant enzyme after cleavage from fusion protein) [Notheis 1995]; 51000 Da [Di Salvo 1998]
pH optimum in Escherichia coli: 8.5 (pyridoxine phosphate oxidase activity, slight optimum) [Zhao 1995]; 8.5-10 (pyridoxamine phosphate oxidase activity remains nearly constant between pH 8.5 and 10.0) [Zhao 1995]; 8.3 (recombinant enzyme after cleavage from fusion protein) [Notheis 1995]
pH range in Escherichia coli: 6-10 (pyridoxine phosphate oxidase activity) [Zhao 1995]; 6.5-10 (pyridoxamine phosphate oxidase activity is absent at pH 6.0, rises sharply from pH 6.0 to 8.5 and remains constantly high between pH 8.5 and 10.0) [Zhao 1995]
Temperature optimum in Escherichia coli: 50 °C [Zhao 1995]
Thermal stability in Escherichia coli: 65 °C (no loss in activity after incubation at temperatures below 50°C, 30% to 40% activity loss after 15 min at 65°C) [Zhao 1995]; 66.6 °C (Tm-value, mutant enzyme N84W/K145A/F177A) [Barile 2021]; 66.7 °C (Tm-value, mutant enzyme N84A/K145A/F177A) [Barile 2021]; 68 °C (Tm-value, mutant enzyme R23L/R24L/R215L) [Barile 2021]; 68.9 °C (Tm-value, mutant enzyme R23L/R215L) [Barile 2021]; 69 °C (Tm-value, mutant enzyme R215L) [Barile 2021]; 70 °C (Tm-value, wild-type enzyme) [Barile 2021]; 70 °C (Tm-value, mutant enzyme R23L) [Barile 2021]; 70.9 °C (Tm-value, mutant enzyme K145A/F177A) [Barile 2021]; 71.1 °C (Tm-value, mutant enzyme R23L/R24L) [Barile 2021]
Stability in Escherichia coli: acetylation leads to a decrease of the enzymatic activity [Gu 2017]
Storage in Escherichia coli: -75°C, 15% glycerol, several months, no loss in activity [Zhao 1995]; 4°C, several weeks, no loss of activity [Zhao 1995]
Crystal structure in Escherichia coli: enzyme in complex with pyridoxal 5'-phosphate, space group C2, 2.07 A resolution [Di Salvo 2002]; structures are defined at 2.0-2.1 A resolution [di Salvo 2003]; 5 mg/ml purified native enzyme with FMN bound in 100 mM K2PO4, pH 7.5, and 5 mM 2-mercaptoethanol, mixed with an equal volume of reservoir solution containing 60 mM HEPES, pH 6.8, and 0.65 M KH2PO4/NH4H2PO4, formation of tetragonal crystals within 4-5 weeks, X-ray diffraction structure determination and analysis at 2.6 A resolution, molecular-replacement method [Safo 2005]; hanging drop vapor diffusion method [Barile 2021]
Cloning in Escherichia coli: expression in Escherichia coli [Zhao 1995]; expression in Escherichia coli as maltose binding protein fusion [Notheis 1995]; wild-type and mutant enzyme [Di Salvo 2002]; expressed in Escherichia coli BL21(DE3) cells [Gu 2017]; expression in Escherichia coli MDS00 strain cells lacking pdxH gene [Barile 2019]
Purification in Escherichia coli: recombinant enzyme, DEAE-cellulose, hydroxyapatite, CM-cellulose, Bio-Gel [Zhao 1995]; native enzyme with tightly bound FMN [Safo 2005]; nickel affinity column chromatography [Gu 2017]
Names used in Escherichia coli: PNPOx [di Salvo 2003, di Salvo 2011, Gu 2017]; ePNPOx [Safo 2005]; pyridoxine 5-phosphate oxidase [Safo 2005]; PNP oxidase [di Salvo 2011]; pyridoxine (pyridoxamine) 5'-phosphate oxidase [di Salvo 2011]; pyridoxine 5'-phosphate oxidase [Gu 2017, Barile 2019, Barile 2021]; PdxH [Barile 2019, Barile 2021]; PNPO [Barile 2019, Barile 2021]

Protein in Homo sapiens: overview [Merrill 1986]; studied in [Clements 1980a, Clements 1980b, Kang 2004, Musayev 2003, di Salvo 2011]; PNPO (Q9NVS9) [Ghatge 2016, Ren 2019, di Salvo 2017, Barile 2020]
Natural substrates and products in Homo sapiens: pyridoxamine 5'-phosphate + H2O + O2 -> pyridoxal 5'-phosphate + NH3 + H2O2 (enzyme plays a role in regulation of vitamin B-6 metabolism in erythrocytes) [Clements 1980b]; pyridoxamine 5'-phosphate + H2O + O2 -> pyridoxal 5'-phosphate + NH3 + H2O2 (terminal step in de novo biosynthesis of pyridoxal 5'-phosphate) [Musayev 2003]; pyridoxine 5'-phosphate + H2O + O2 -> pyridoxal 5'-phosphate + H2O2 (terminal step in de novo biosynthesis of pyridoxal 5'-phosphate) [Musayev 2003]; pyridoxamine 5'-phosphate + H2O + O2 -> pyridoxal 5'-phosphate + NH3 + H2O2 [di Salvo 2011, Ghatge 2016]; pyridoxine 5'-phosphate + H2O + O2 -> pyridoxal 5'-phosphate + H2O2 [di Salvo 2011]; pyridoxine 5'-phosphate + O2 -> pyridoxal 5'-phosphate + H2O2 [Ghatge 2016]
Substrates and products in Homo sapiens: pyridoxamine 5'-phosphate + H2O + O2 -> pyridoxal 5'-phosphate + NH3 + H2O2 (6 to 7fold more active as with pyridoxamine 5'-phosphate) [Merrill 1986]; pyridoxine 5'-phosphate + H2O + O2 -> pyridoxal 5'-phosphate + H2O2 [Merrill 1986, Kang 2004, Musayev 2003]; pyridoxamine 5'-phosphate + H2O + O2 -> pyridoxal 5'-phosphate + NH3 + H2O2 [Clements 1980a, Clements 1980b, Kang 2004, Musayev 2003]; pyridoxine 5'-phosphate + O2 -> pyridoxal 5'-phosphate + H2O2 [Ren 2019, Barile 2020]
Cofactors in Homo sapiens: FMN (dependent on) [di Salvo 2011]; FMN [Ghatge 2016, di Salvo 2017]; pyridoxal 5'-phosphate (the enzyme has an allosteric pyridoxal 5'-phosphate binding site that plays a crucial role in the enzyme regulation and therefore in the regulation of vitamin B6 metabolism in humans) [Barile 2020]
Inhibitors (-) in Homo sapiens: pyridoxal 5'-phosphate [Merrill 1986, Kang 2004, Musayev 2003, Barile 2020]; pyridoxal 5'-phosphate (competitive inhibitor) [di Salvo 2011]
Ki in Homo sapiens: 3.8 mM for pyridoxal 5'-phosphate (pH 8.5, 25°C, pyridoxine 5'-phosphate as substrate, wild-type enzyme) [Kang 2004]; 23 mM for pyridoxal 5'-phosphate (pH 8.5, 25°C, pyridoxine 5'-phosphate as substrate, mutant enzyme DELTA1-56) [Kang 2004]; 0.0032 mM for pyridoxal 5'-phosphate (pH 7.6, 37°C) [Musayev 2003]; 0.005 mM for pyridoxal 5'-phosphate (pH and temperature not specified in the publication) [di Salvo 2011]
KM in Homo sapiens: 0.0013 mM for pyridoxamine 5'-phosphate (measured in hemolysate) [Clements 1980b]; 0.0021 mM for pyridoxamine 5'-phosphate (pH 8.0, 25°C, wild-type enzyme) [Kang 2004]; 0.0062 mM for pyridoxine 5'-phosphate (pH 8.0, 25°C, wild-type enzyme) [Kang 2004]; 0.0062 mM for pyridoxamine 5'-phosphate (pH 8.0, 25°C, mutant enzyme DELTA1-56) [Kang 2004]; 0.0208 mM for pyridoxine 5'-phosphate (pH 8.0, 25°C, mutant enzyme DELTA1-56) [Kang 2004]; 1 mM for pyridoxamine 5'-phosphate (pH 7.6, 37°C) [Musayev 2003]; 1.8 mM for pyridoxine 5'-phosphate (pH 7.6, 37°C) [Musayev 2003]; 0.00618 mM for pyridoxine 5'-phosphate (wild type enzyme, at pH 8.0 and 37°C) [Ghatge 2016]; 0.436 mM for pyridoxine 5'-phosphate (mutant enzyme R95C, at pH 8.0 and 37°C) [Ghatge 2016]; 0.0026 mM for pyridoxine 5'-phosphate (pH 7.6, 37°C, wild-type enzyme, TRIS buffer) [Barile 2020]; 0.0028 mM for pyridoxine 5'-phosphate (pH 7.6, 37°C, wild-type enzyme, HEPES buffer) [Barile 2020]; 0.0031 mM for pyridoxine 5'-phosphate (pH 7.6, 37°C, mutant enzyme R116Q) [Barile 2020]; 0.0051 mM for pyridoxine 5'-phosphate (pH 7.6, 37°C, mutant enzyme R116Q/R225H) [Barile 2020]; 0.0057 mM for pyridoxine 5'-phosphate (pH 7.6, 37°C, mutant enzyme G118R) [Barile 2020]; 0.0061 mM for pyridoxine 5'-phosphate (pH 7.6, 37°C, mutant enzyme R141C) [Barile 2020]; 0.016 mM for pyridoxine 5'-phosphate (pH 7.6, 37°C, mutant enzyme R225H) [Barile 2020]; 0.436 mM for pyridoxine 5'-phosphate (pH 7.6, 37°C, mutant enzyme R95C) [Barile 2020]; 0.461 mM for pyridoxine 5'-phosphate (pH 7.6, 37°C, mutant enzyme R229W) [Barile 2020]
kcat in Homo sapiens: 0.19 s-1 for pyridoxine 5'-phosphate (pH 7.6, 37°C) [Musayev 2003]; 0.2 s-1 for pyridoxamine 5'-phosphate (pH 7.6, 37°C) [Musayev 2003]; 0.037 s-1 for pyridoxine 5'-phosphate (mutant enzyme R95C, at pH 8.0 and 37°C) [Ghatge 2016]; 0.18 s-1 for pyridoxine 5'-phosphate (wild type enzyme, at pH 8.0 and 37°C) [Ghatge 2016]; 0.002 s-1 for pyridoxine 5'-phosphate (pH 7.6, 37°C, mutant enzyme R225H) [Barile 2020]; 0.012 s-1 for pyridoxine 5'-phosphate (pH 7.6, 37°C, mutant enzyme R116Q/R225H) [Barile 2020]; 0.019 s-1 for pyridoxine 5'-phosphate (pH 7.6, 37°C, mutant enzyme R141C) [Barile 2020]; 0.022 s-1 for pyridoxine 5'-phosphate (pH 7.6, 37°C, mutant enzyme G118R) [Barile 2020]; 0.037 s-1 for pyridoxine 5'-phosphate (pH 7.6, 37°C, mutant enzyme R116Q) [Barile 2020]; 0.037 s-1 for pyridoxine 5'-phosphate (pH 7.6, 37°C, mutant enzyme R95C) [Barile 2020]; 0.04 s-1 for pyridoxine 5'-phosphate (pH 7.6, 37°C, mutant enzyme R229W) [Barile 2020]; 0.057 s-1 for pyridoxine 5'-phosphate (pH 7.6, 37°C, wild-type enzyme, HEPES buffer) [Barile 2020]; 0.062 s-1 for pyridoxine 5'-phosphate (pH 7.6, 37°C, wild-type enzyme, TRIS buffer) [Barile 2020]
kcat/KM in Homo sapiens: 0.085 mM-1 s-1 for pyridoxine 5'-phosphate (mutant enzyme R95C, at pH 8.0 and 37°C) [Ghatge 2016]; 29 mM-1 s-1 for pyridoxine 5'-phosphate (wild type enzyme, at pH 8.0 and 37°C) [Ghatge 2016]
Specific activity in Homo sapiens: 3.3 nmol/g hemoglobin/h, subject with a slow rate of pyridoxine conversion [Clements 1980a]; 7.8 nmol/g hemoglobin/h, subject with a slow rate of pyridoxine conversion given 24 mg/day oral riboflavin for 2 weeks [Clements 1980a]; 25 nmol/g hemoglobin/h, activity in haemolysate [Clements 1980b]
Function in Homo sapiens: metabolism (the enzyme (PNPO) is upregulated in patients with invasive ductal carcinoma (IDC) and is correlated with the overall survival of patients with metastasis at the later stages) [Ren 2019]; malfunction (enzyme (PNPO) deficiency is responsible o severe neonatal encephalopathy, responsive to pyridoxal-5'-phosphate (PLP) or pyridoxine) [di Salvo 2017]; malfunction (the pathogenic forms of pyridoxine 5'-phosphate oxidase is associated with neonatal epileptic encephalopathy) [Barile 2020]
Expression in Homo sapiens: down-regulated (the enzyme (PNPO) is down-regulated and up-regulated by miR-216b-5p mimics and inhibitors, respectively, in breast cancer cells. Knockdown of MALAT1 results in an increase of miR-216b-5p and a decrease of PNPO mRNA, indicating a regulatory mechanism of competing endogenous RNAs) [Ren 2019]; up-regulated (the enzyme (PNPO) is down-regulated and up-regulated by miR-216b-5p mimics and inhibitors, respectively, in breast cancer cells) [Ren 2019]; up-regulated (the enzyme is upregulated in patients with invasive ductal carcinoma (IDC) at mRNA and protein levels) [Ren 2019]
Source tissue in Homo sapiens: erythrocyte [Clements 1980a, Clements 1980b]; A-549 cell (0.7% of the activity in liver) [Kang 2004]; adrenal gland (11.5% of the activity in liver) [Kang 2004]; amygdala (13.0% of the activity in liver) [Kang 2004]; aorta (1.2% of the activity in liver) [Kang 2004]; atrium (14% of the activity in liver detected in left atrium, 11.6% of the activity in liver detected in tight atrium) [Kang 2004]; bladder (6.8% of the activity in liver) [Kang 2004]; bone marrow (11.2% of the activity in liver) [Kang 2004]; brain (23.8% of the activity in liver) [Kang 2004]; caudate nucleus (19.0% of the activity in liver) [Kang 2004]; caudate putamen (2.0% of the activity in liver) [Kang 2004]; cerebellum (13.3% of the activity in liver detected in left cerebellum, 25.0% of the activity in liver detected in the right cerebellum) [Kang 2004]; cerebral cortex (25.9% of the activity in liver) [Kang 2004]; cerebral gyrus (of cerebral cortex, 9.5% of the activity in liver) [Kang 2004]; colon (1.2% of the activity in liver detected in ascending colon, 7.9% of the activity in liver is detected in transverse colon, 2.8% of the activity in liver is detected in descending colon) [Kang 2004]; corpus callosum (18.4% of the activity in liver) [Kang 2004]; DAUDI cell (1.1% of the activity in liver) [Kang 2004]; duodenum (9.3% of the activity in liver) [Kang 2004]; esophagus (7.5% of the activity in liver) [Kang 2004]; frontal lobe (12.4% of the activity in liver) [Kang 2004]; heart (3.7% of the activity in liver) [Kang 2004]; HeLa-S3 cell (3.5% of the activity in liver) [Kang 2004]; hippocampus (12.3% of the activity in liver) [Kang 2004]; HL-60 cell (2.3% of the activity in liver) [Kang 2004]; ileocecum (6.1% of the activity in liver) [Kang 2004]; ileum (5.8% of the activity in liver) [Kang 2004]; interventricular septum (16.2% of the activity in liver) [Kang 2004]; jejunum (13.3% of the activity in liver) [Kang 2004]; K-562 cell (2.5% of the activity in liver) [Kang 2004]; kidney (85.6% of the activity in liver) [Kang 2004]; left ventricle (4.1% of the activity in liver detected in the left ventricle) [Kang 2004]; leukocyte (from peripheral blood, 0.4% of the activity in liver) [Kang 2004]; liver (30.2% of the activity of adult liver is detected in foetal liver) [Kang 2004]; lung (4.6% of the activity in liver) [Kang 2004]; lymph node (4.6% of the activity in liver) [Kang 2004]; medulla oblongata (5.0% of the activity in liver) [Kang 2004]; MOLT-4 cell (8.1% of the activity in liver) [Kang 2004]
Source tissue in Homo sapiens: nucleus accumbens (5.2% of the activity in liver) [Kang 2004]; occipital lobe (14.7% of the activity in liver) [Kang 2004]; ovary (4.3% of the activity in liver) [Kang 2004]; pancreas (2.5% of the activity in liver) [Kang 2004]; parietal lobe (13.6% of the activity in liver) [Kang 2004]; placenta (30.2% of the activity in liver) [Kang 2004]; pons (6.2% of the activity in liver) [Kang 2004]; prostate gland (16.5% of the activity in liver) [Kang 2004]; RAJI cell (6.5% of the activity in liver) [Kang 2004]; rectum (2.3% of the activity in liver) [Kang 2004]; right ventricle (20.5% of the activity in liver detected in the right ventricle) [Kang 2004]; salivary gland (10% of the activity in liver) [Kang 2004]; skeletal muscle (34.1% of the activity in liver) [Kang 2004]; spinal cord (1.6% of the activity in liver) [Kang 2004]; spleen (13.5% of the activity in liver) [Kang 2004]; stomach (17.2% of the activity in liver) [Kang 2004]; SW-480 cell (5.1% of the activity in liver) [Kang 2004]; temporal lobe (12.6% of the activity in liver) [Kang 2004]; testis (8.4% of the activity in liver) [Kang 2004]; thalamus (10.8% of the activity in liver) [Kang 2004]; thymus (6.4% of the activity in liver) [Kang 2004]; thyroid gland (20.3% of the activity in liver) [Kang 2004]; trachea (4.8% of the activity in liver) [Kang 2004]; uterus (2.9% of the activity in liver) [Kang 2004]; vermiform appendix (0.7% of the activity in liver) [Kang 2004]
Variants in Homo sapiens: DELTA1-56 (3.35fold increase in KM-value for pyridoxamine 5'-phosphate compared to wild-type enzyme, 2.95fold increase in KM-value for pyridoxine 5'-phosphate compared to wild-type enzyme, 6fold increase in KI-value for pyridoxal 5'-phosphate compared to wild-type enzyme) [Kang 2004]; DELTA238-262 (inactive mutant enzyme) [Kang 2004]; R229W (the mutation is associated with lethality in neonatal epileptic encephalopathy) [di Salvo 2011]; R95C (the mutation is associated with lethality in neonatal epileptic encephalopathy) [di Salvo 2011]; R95H (the mutation is associated with lethality in neonatal epileptic encephalopathy) [di Salvo 2011]; R229W (the mutation leads to deficiency of pyridoxal 5'-phosphate in the cell and causes neonatal epileptic encephalopathy) [Ghatge 2016]; R95C (the mutation leads to deficiency of pyridoxal 5'-phosphate in the cell and causes neonatal epileptic encephalopathy. The mutant exhibits a 15fold reduction in affinity for the FMN cofactor, a 71fold decrease in affinity for the substrate pyridoxine 5'-phosphate, a 4.9fold decrease in specific activity, and a 343fold reduction in catalytic activity, compared to the wild type enzyme) [Ghatge 2016]; R118Q (later onset of symptoms of severe encephalopathy (beyond the first months of life) and peculiar epileptic manifestations in patients) [di Salvo 2017]; G118R (pathogenic variant that is responsible for pyridoxamine 5'-phosphate oxidase deficiency. 51% of the activity as compared to wild-type enzyme. Tm-value of the mutant enzyme (in absence and presence of FMN) is about 10°C lower than the Tm-value of the wilde-type enzyme) [Barile 2020]; R116Q (83% of the activity as compared to wild-type enzyme) [Barile 2020]; R116Q (the Tm-value of the mutant enzyme in absence of FMN is 7.2°C lower than the Tm-value of the wilde-type enzyme in absence of FMN. The Tm-value of the mutant enzyme in absence of FMN is 8.2°C lower than the Tm-value of the wilde-type enzyme in presence of FMN) [Barile 2020]; R116Q/R225H (pathogenic variant that is responsible for pyridoxamine 5'-phosphate oxidase deficiency. The Tm-value of the mutant enzyme in absence of FMN is 5.3°C lower than the Tm-value of the wilde-type enzyme in absence of FMN. The Tm-value of the mutant enzyme in absence of FMN is 4.7°C lower than the Tm-value of the wilde-type enzyme in presence of FMN) [Barile 2020]; R141C (pathogenic variant that is responsible for pyridoxamine 5'-phosphate oxidase deficiency. The Tm-value of the mutant enzyme in absence of FMN is 6.2°C lower than the Tm-value of the wilde-type enzyme in absence of FMN. The Tm-value of the mutant enzyme in absence of FMN is 6.0°C lower than the Tm-value of the wilde-type enzyme in presence of FMN) [Barile 2020]
Variants in Homo sapiens: R225H (pathogenic variant that is responsible for pyridoxamine 5'-phosphate oxidase deficiency. The Tm-value of the mutant enzyme in absence of FMN is 5.1°C higher than the Tm-value of the wilde-type enzyme in absence of FMN. The Tm-value of the mutant enzyme in absence of FMN is 3.8°C lower than the Tm-value of the wilde-type enzyme in presence of FMN) [Barile 2020]; R229W (15-30% of the activity as compared to wild-type enzyme) [Barile 2020]; X262Q (pathogenic variant that is responsible for pyridoxamine 5'-phosphate oxidase deficiency. The Tm-value of the mutant enzyme in absence of FMN is 2.7°C lower than the Tm-value of the wilde-type enzyme in absence of FMN. The Tm-value of the mutant enzyme in absence of FMN is 4.7°C lower than the Tm-value of the wilde-type enzyme in presence of FMN) [Barile 2020]
Subunits in Homo sapiens: homodimer [di Salvo 2011, Barile 2020]
pH optimum in Homo sapiens: 8 [Clements 1980b]; 9 (in hemolysate) [Clements 1980b]
Thermal stability in Homo sapiens: 44.3 °C (Tm-value in presence of FMN, mutant enzyme G118R) [Barile 2020]; 48.2 °C (Tm-value in presence of FMN, mutant enzyme R116Q) [Barile 2020]; 48.7 °C (Tm-value in presence of FMN, mutant enzyme G118R) [Barile 2020]; 49.2 °C (Tm-value in presence of FMN, mutant enzyme R141C) [Barile 2020]; 50.1 °C (Tm-value in presence of FMN, mutant enzyme R116Q) [Barile 2020]; 50.1 °C (Tm-value in presence of FMN, mutant enzyme R116Q/R225H) [Barile 2020]; 52.3 °C (Tm-value in presence of FMN, mutant enzyme R141C) [Barile 2020]; 52.7 °C (Tm-value in presence of FMN, mutant enzyme X262Q) [Barile 2020]; 53.7 °C (Tm-value in presence of FMN, mutant enzyme R116Q/R225H) [Barile 2020]; 55.4 °C (Tm-value in presence of FMN, wild-type enzyme) [Barile 2020]; 55.9 °C (Tm-value in presence of FMN, mutant enzyme X262Q) [Barile 2020]; 58.3 °C (Tm-value in presence of FMN, wild-type enzyme) [Barile 2020]; 60.5 °C (Tm-value in presence of FMN, mutant enzyme R225H) [Barile 2020]; 62.1 °C (Tm-value in presence of FMN, mutant enzyme R225H) [Barile 2020]
Crystal structure in Homo sapiens: hanging-drop and sitting-drop method, crystallized without and with an excess of pyridoxal 5'-phosphate. Structures are determined to 1.95 A and 2.65 A, respectively [Musayev 2003]
Cloning in Homo sapiens: expression in Escherichia coli [Kang 2004]; expression of mutant enzyme R118Q in Escherichia coli [di Salvo 2017]; several pyridoxamine 5'-phosphate oxidase pathogenic variants responsible for pyridoxamine 5'-phosphate oxidase deficiency (G118R, R141C, R225H, R116Q/R225H, and X262Q) are recombinantly expressed in Escherichia coli [Barile 2020]
Purification in Homo sapiens: recombinantly expressed mutant enzyme R118Q [di Salvo 2017]
Names used in Homo sapiens: PNPO [Kang 2004, Ghatge 2016, Ren 2019, di Salvo 2017, Barile 2020]; pyridoxine 5'-phosphate oxidase [Kang 2004, Musayev 2003, Ren 2019, di Salvo 2017, Barile 2020]; PNP oxidase [di Salvo 2011]; PNPOx [di Salvo 2011]; pyridoxine (pyridoxamine) 5'-phosphate oxidase [di Salvo 2011]; pyridoxine 5'-phosphate oxidase` [Ghatge 2016]

Protein in Triticum aestivum: studied in [Miyata 1988, Tsuge 1986, Tsuge 1978b]; isozymes: E1 and E2; two isozymes E-I and E-II [Tsuge 1982]; wheat, properties of the enzyme induced by light may differ from those of a constitutive enzyme [Tsuge 1981]
Natural substrates and products in Triticum aestivum: pyridoxamine 5'-phosphate + FMN + H2O + 2 H+ -> pyridoxal 5'-phosphate + FMNH2 + NH3 [Miyata 1988]; pyridoxine 5'-phosphate + FMN -> pyridoxal 5'-phosphate + FMNH2 [Miyata 1988]; pyridoxamine 5'-phosphate + H2O + O2 -> pyridoxal 5'-phosphate + NH3 + H2O2 (may be the regulatory enzyme in the final step of pyridoxal 5'-phosphate biosynthesis) [Tsuge 1986]
Substrates and products in Triticum aestivum: pyridoxamine 5'-phosphate + H2O + O2 -> pyridoxal 5'-phosphate + NH3 + H2O2 [Miyata 1988, Tsuge 1986, Tsuge 1978b, Tsuge 1981]; pyridoxamine 5'-phosphate + FMN + H2O + 2 H+ -> pyridoxal 5'-phosphate + FMNH2 + NH3 (1.6fold preferred substrate of isozyme E-II) [Tsuge 1982]; pyridoxamine 5'-phosphate + H2O + O2 -> pyridoxal 5'-phosphate + NH3 + H2O2 (E II uses pyridoxine 5'-phosphate and pyridoxamine 5'-phosphate) [Tsuge 1982]; pyridoxamine 5'-phosphate + H2O + O2 -> pyridoxal 5'-phosphate + NH3 + H2O2 (isozymes E I uses only pyridoxine 5'-phosphate as substrate) [Tsuge 1982]; pyridoxine 5'-phosphate + FMN -> pyridoxal 5'-phosphate + FMNH2 (9fold preferred substrate of isozyme E-I) [Tsuge 1982]
Cofactors in Triticum aestivum: FMN [Miyata 1988, Tsuge 1982]
Metals and ions in Triticum aestivum: ammonium (in culture medium, activates PMP oxidase activity in callus culture by about 30%, no activation of PNP oxidase) [Miyata 1988]; potassium nitrate (in culture medium, activates PNP oxidase activity 2fold in callus culture, no activation of PMP oxidase) [Miyata 1988]
Activators (+) in Triticum aestivum: ammonium sulfate (short incubation activates isozyme E-II, not E-I) [Tsuge 1982]; the enzyme is induced by light without affecting the substrate specificity [Tsuge 1981]
Inhibitors (-) in Triticum aestivum: ammonium sulfate (1.9 M, E II: activation at short incubation time, E I: complete inactivation after 10 h incubation; inactivation of isozyme E-I after 10 h) [Tsuge 1982]; Cd2+ (0.5 mM, isozyme E I: insensitive, isozyme E II: 44% inhibition; 44% reduced activity of isozyme E-II, no inhibition of isozyme E-I) [Tsuge 1982]; citrate-phosphate buffer [Tsuge 1982]; Hg2+ (0.5 mM, isozyme E I: insensitive, isozyme E II: 54% inhibition; 72% reduced activity of isozyme E-II, no inhibition of isozyme E-I) [Tsuge 1982]; Zn2+ (0.5 mM, isozyme E I: insensitive, isozyme E II: 54% inhibition; 72% reduced activity of isozyme E-II, no inhibition of isozyme E-I) [Tsuge 1982]
KM in Triticum aestivum: 0.0067 mM for pyridoxamine 5'-phosphate (isozyme E-II, pH 8.0, 37°C) [Tsuge 1982]; 0.008 mM for pyridoxine 5'-phosphate (isozyme E-II, pH 8.0, 37°C) [Tsuge 1982]; 0.02 mM for pyridoxine 5'-phosphate (isozyme E-I, pH 8.0, 37°C) [Tsuge 1982]
Specific activity in Triticum aestivum: 0.000065 µmol/min/mg (activity in suspension of cultered cells, substrate pyridoxamine 5'-phosphate) [Miyata 1988]; 0.000065 µmol/min/mg (PMP oxidase activity in cell suspension culture) [Miyata 1988]; 0.00007 µmol/min/mg (PMP oxidase activity in callus culture) [Miyata 1988]; 0.000072 µmol/min/mg (activity in callus, substrate pyridoxamine 5'-phosphate) [Miyata 1988]; 0.000097 µmol/min/mg (activity in cell suspension cultures, substrate pyridoxine 5'-phosphate) [Miyata 1988]; 0.0001 µmol/min/mg (activity in callus, substrate pyridoxine 5'-phosphate) [Miyata 1988]; 0.0001 µmol/min/mg (PNP oxidase activity in callus culture and in cell suspension culture) [Miyata 1988]; 0.00012 µmol/min/mg (activity in seedlings, substrate pyridoxamine 5'-phosphate) [Miyata 1988]; 0.00012 µmol/min/mg (PMP oxidase activity in seedlings) [Miyata 1988]; 0.0005 µmol/min/mg (activity in seedlings, substrate pyridoxine 5'-phosphate) [Miyata 1988]; 0.0005 µmol/min/mg (PNP oxidase activity in seedlings) [Miyata 1988]; 0.00188 µmol/min/mg (isozyme EII) [Tsuge 1982]; 0.00367 µmol/min/mg (isozyme EI) [Tsuge 1982]; 0.113 µmol/min/mg (purified isozyme E-II, substrate pyridoxine 5'-phosphate) [Tsuge 1982]; 0.45 µmol/min/mg (purified isozyme E-I, substrate pyridoxine 5'-phosphate) [Tsuge 1982]; 0.0012 µmol/min/mg (partialy purified enzyme) [Tsuge 1978b]; 0.2 nmol/min*g fresh seedlings, activity in six-day old seedlings [Tsuge 1981]; 0.63 nmol/min*g fresh seedlings, activity in six-day-old seedlings after illumination with red light [Tsuge 1981]; quantification of activity during seed germination, overview [Tsuge 1981]
Source tissue in Triticum aestivum: callus culture (cultured from immature embryos, effects of culture medium on enzyme activity in callus cultures) [Miyata 1988]; cell suspension culture [Miyata 1988]; caryopsis [Tsuge 1986]; plant [Tsuge 1986]; plumule [Tsuge 1986]; radicle [Tsuge 1986]; seedling [Tsuge 1986, Tsuge 1982, Tsuge 1978b, Tsuge 1981]; seed (change of activity during germination, overview) [Tsuge 1981]
pH optimum in Triticum aestivum: 8 (assay at) [Miyata 1988, Tsuge 1981]; 9.5 [Tsuge 1982]; 9.5 (both isozymes) [Tsuge 1982]
Temperature optimum in Triticum aestivum: 37 °C (assay at) [Miyata 1988, Tsuge 1982, Tsuge 1981]; 40 °C (isozymes EI and EII, rapid decrease above) [Tsuge 1982]
Temperature range in Triticum aestivum: rapid decrease in activity above 40°C, both isozymes [Tsuge 1982]
pI in Triticum aestivum: the pI values of the isozymes differ from each other [Tsuge 1982]
pH stability in Triticum aestivum: 6.1 (37°C, 30 min, isozyme E I: 85% loss of activity, isozyme E II: 50% loss of activity) [Tsuge 1982]
Purification in Triticum aestivum: two isozymes from seedlings, partially by anion exchange and adsorption chromatography [Tsuge 1982]; partial [Tsuge 1978b]; partially from 7-days-old seedlings, preparation of acetone powder [Tsuge 1981]
Names used in Triticum aestivum: PMP oxidase [Miyata 1988]; PNP oxidase [Miyata 1988]; pyridoxamine phosphate oxidase [Miyata 1988]; pyridoxine (pyridoxamine) phosphate oxidase [Miyata 1988]; pyridoxine phosphate oxidase [Miyata 1988]; pyridoxamine (pyridoxine) 5'-phosphate oxidase [Tsuge 1982]; pyridoxine (pyridoxamine) 5 '-phosphate oxidase [Tsuge 1981]

References:
[Miyata 1988] Miyata, H.; Iwamoto, A.; Kojima, Y.; Furuhashi, K.; Tsuge, H. Effects of culture medium on pyridoxine (pyridoxamine) phosphate oxidase activity in wheat callus (1988), Agric. Biol. Chem., 52, 343-348.
[Merrill 1986] Merrill, A.H.; Wang, E. Highly sensitive methods for assaying the enzymes of vitamin B6 metabolism (1986), Methods Enzymol., 122, 110-115.
[Tsuge 1986] Tsuge, H.; Iwamoto, A.; Yamamoto, I.; Miyata, H.; Hattori, K.; Ohashi, K. Distribution of pyridoxaminephosphate oxidase activity in various plants and calluses (1986), Agric. Biol. Chem., 50, 289-296.
[Pflug 1983] Pflug, W.; Lingens, F. Occurrence of pydixaminephosphate oxidase and pyridoxal kinase in Gram-negative and Gram-positive bacteria (1983), Hoppe-Seyler's Z. Physiol. Chem., 364, 1627-1630.
[Tsuge 1982] Tsuge, H.; Kuroda, Y.; Iwamoto, A.; Ohashi, K. Partial purification and property of pyridoxine (pyridoxamine)-5-phosphate oxidase isozymes from wheat seedlings (1982), Arch. Biochem. Biophys., 217, 479-484.
[Tsuge 1978b] Tsuge, H.; Watanabe, K.; Ohashi, K. Evidence for a pyridoxine (pyridoxamine) 5'-phosphate oxidase from wheat seedlings (1978), FEBS Lett., 88, 205-207.
[Clements 1980a] Clements, J.E.; Anderson, B.B. Glutathione reductase activity and pyridoxine (pyridoxamine) phosphate oxidase activity in the red cell (1980), Biochim. Biophys. Acta, 632, 159-163.
[Clements 1980b] Clements, J.E.; Anderson, B.B. Pyridoxine (pyridoxamine) phosphate oxidase activity in the red cell (1980), Biochim. Biophys. Acta, 613, 401-409.
[Tsuge 1981] Tsuge, H.; Otani, K.; Ishido, T.; Ohashi, K. Induction of plant pyridoxine (pyridoxamine) 5'-phosphate oxidase activity by light (1981), Agric. Biol. Chem., 45, 1725-1726.
[Zhao 1995] Zhao, G.; Winkler, M.E. Kinetic limitation and cellular amount of pyridoxine (pyridoxamine) 5'-phosphate oxidase of Escherichia coli K-12 (1995), J. Bacteriol., 177, 883-891.
[Notheis 1995] Notheis, C.; Drewke, C.; Leistner, E. Purification and characterization of the pyridoxol-5'-phosphate:oxygen oxidoreductase (deaminating) from Escherichia coli (1995), Biochim. Biophys. Acta, 1247, 265-271.
[Di Salvo 1998] Di Salvo, M.; Yang, E.; Zhao, G.; Winkler, M.E.; Schirch, V. Expression, purification, and characterization of recombinant Escherichia coli pyridoxine 5'-phosphate oxidase (1998), Protein Expr. Purif., 13, 349-356.
[Di Salvo 2002] Di Salvo, M.L.; Ko, T.P.; Musayev, F.N.; Raboni, S.; Schirch, V.; Safo, M.K. Active site structure and stereospecificity of Escherichia coli pyridoxine-5'-phosphate oxidase (2002), J. Mol. Biol., 315, 385-397.
[di Salvo 2003] di Salvo, M.L.; Safo, M.K.; Musayev, F.N.; Bossa, F.; Schirch, V. Structure and mechanism of Escherichia coli pyridoxine 5'-phosphate oxidase (2003), Biochim. Biophys. Acta, 1647, 76-82.
[Kang 2004] Kang, J.H.; Hong, M.L.; Kim, D.W.; Park, J.; Kang, T.C.; Won, M.H.; Baek, N.I.; Moon, B.J.; Choi, S.Y.; Kwon, O.S. Genomic organization, tissue distribution and deletion mutation of human pyridoxine 5'-phosphate oxidase (2004), Eur. J. Biochem., 271, 2452-2461.
[Musayev 2003] Musayev, F.N.; Di Salvo, M.L.; Ko, T.P.; Schirch, V.; Safo, M.K. Structure and properties of recombinant human pyridoxine 5'-phosphate oxidase (2003), Protein Sci., 12, 1455-1463.
[Safo 2005] Safo, M.K.; Musayev, F.N.; Schirch, V. Structure of Escherichia coli pyridoxine 5-phosphate oxidase in a tetragonal crystal form: insights into the mechanistic pathway of the enzyme (2005), Acta Crystallogr. Sect. D, 61, 599-604.
[di Salvo 2011] di Salvo, M.L.; Contestabile, R.; Safo, M.K. Vitamin B6 salvage enzymes: mechanism, structure and regulation (2011), Biochim. Biophys. Acta, 1814, 1597-1608.
[Gu 2017] Gu, J.; Chen, Y.; Guo, H.; Sun, M.; Yang, M.; Wang, X.; Zhang, X.; Deng, J. Lysine acetylation regulates the activity of Escherichia coli pyridoxine 5'-phosphate oxidase (2017), Acta Biochim. Biophys. Sin., 49, 186-192 .
[Ghatge 2016] Ghatge, M.S.; Karve, S.S.; David, T.M.; Ahmed, M.H.; Musayev, F.N.; Cunningham, K.; Schirch, V.; Safo, M.K. Inactive mutants of human pyridoxine 5-phosphate oxidase a possible role for a noncatalytic pyridoxal 5-phosphate tight binding site (2016), FEBS Open Bio, 6, 398-408 .
[Ren 2019] Ren, W.; Guan, W.; Zhang, J.; Wang, F.; Xu, G. Pyridoxine 5-phosphate oxidase is correlated with human breast invasive ductal carcinoma development (2019), Aging, 11, 2151-2176 .
[di Salvo 2017] di Salvo, M.L.; Mastrangelo, M.; Nogues, I.; Tolve, M.; Paiardini, A.; Carducci, C.; Mei, D.; Montomoli, M.; Tramonti, A.; Guerrini, R.; Contestabile, R.; Leuzzi, V. Biochemical data from the characterization of a new pathogenic mutation of human pyridoxine-5-phosphate oxidase (PNPO) (2017), Data Brief, 15, 868-875 .
[Barile 2019] Barile, A.; Tramonti, A.; di Salvo, M.L.; Nogues, I.; Nardella, C.; Malatesta, F.; Contestabile, R. Allosteric feedback inhibition of pyridoxine 5-phosphate oxidase from Escherichia coli (2019), J. Biol. Chem., 294, 15593-15603 .
[Barile 2021] Barile, A.; Battista, T.; Fiorillo, A.; di Salvo, M.; Malatesta, F.; Tramonti, A.; Ilari, A.; Contestabile, R. Identification and characterization of the pyridoxal 5-phosphate allosteric site in Escherichia coli pyridoxine 5-phosphate oxidase (2021), J. Biol. Chem., 296, 100795 .
[Barile 2020] Barile, A.; Nogues, I.; di Salvo, M.L.; Bunik, V.; Contestabile, R.; Tramonti, A. Molecular characterization of pyridoxine 5-phosphate oxidase and its pathogenic forms associated with neonatal epileptic encephalopathy (2020), Sci. Rep., 10, 13621 .